Regulon: ArgR regulon
Species: Leuconostoc mesenteroides subsp. mesenteroides ATCC 8293
Database: RegPrecise 3
Biological process: Arginine degradation; Arginine biosynthesis
Effector: Arginine
Regulator family: ArgR
Regulator locus tag: LEUM_1214, LEUM_1600
Regulog: ArgR - Lactobacillaceae
Regulator type: Transcription factor
Regulation mode: repressor, activator
Size: 9 genes in 4 operons
Method: comparative genomics reconstruction; positions are relative to the first gene's start codon

Regulated operons:
- artM. Site: GATGCATATAAATTATAA at -59 (score 3). Genes: artM (LEUM_0629): Arginine ABC transporter, ATP-binding protein.
- argC-argJ-argB-argD. Site: TTTGCATATTTATTGTAT at -71 (score 3.4). Genes: argC (LEUM_0060): N-acetyl-gamma-glutamyl-phosphate reductase (EC 1.2.1.38); argJ (LEUM_0059): Glutamate N-acetyltransferase (EC 2.3.1.35) / N-acetylglutamate synthase (EC 2.3.1.1); argB (LEUM_0058): Acetylglutamate kinase (EC 2.7.2.8); argD (LEUM_0057): Acetylornithine aminotransferase (EC 2.6.1.11).
- argG-argH-argF. Site: ATTGCATATTTAATCAAA at -73 (score 3.8). Genes: argG (LEUM_1459): Argininosuccinate synthase (EC 6.3.4.5); argH (LEUM_1458): Argininosuccinate lyase (EC 4.3.2.1); argF (LEUM_1457): Ornithine carbamoyltransferase (EC 2.1.3.3).
- artP2. Site: ATTGTATAAAAATTCAAA at -62 (score 5.3). Genes: artP2 (LEUM_0655): Arginine ABC transporter, substrate-binding and permease protein.
